Pathway: AMP biosynthesis via salvage pathway
Organism: Synechococcus sp. (strain JA-2-3B'a(2-13)) (Cyanobacteria bacterium Yellowstone B-Prime)

Class: Purine metabolism

Sub-pathway: AMP from ADP
Step 1 of 1: Adenylate kinase, gene adk (CYB_2616), UniProt Q2JIK8, EC 2.7.4.3
  AMP + ATP = 2 ADP [RHEA:12973]
  Location: Cytoplasm
  Evidence for the pathway: by sequence model

Sub-pathway: AMP from adenine
Step 1 of 1: Adenine phosphoribosyltransferase, gene apt (CYB_2813), UniProt Q2JI33, EC 2.4.2.7
  AMP + diphosphate = 5-phospho-alpha-D-ribose 1-diphosphate + adenine [RHEA:16609]
  Location: Cytoplasm
  Function: Catalyzes a salvage reaction resulting in the formation of AMP, that is energically less costly than de novo synthesis.
  Evidence for the pathway: by sequence model
